Curated model of A. baumannii AYE (BioModels MODEL2406250007): Pyrimidine metabolism (De novo)
Organism: Acinetobacter baumannii AYE
8 reactions and 7 genes.

1. Nucleoside-diphosphate kinase (ATP:UDP), EC 2.7.4.6
   ATP + UDP <=> ADP + UTP  (cytosol)
   Genes: ABAYE_RS16260

2. CTP synthase  NH3, EC 6.3.4.2
   ATP + Ammonium + UTP => ADP + CTP + 2 H+ + Phosphate  (cytosol)
   Genes: pyrG

3. Aspartate carbamoyltransferase, EC 2.1.3.2
   L-Aspartate + Carbamoyl phosphate <=> N-Carbamoyl-L-aspartate + H+ + Phosphate  (cytosol)
   Genes: ABAYE_RS12925

4. DHR_1
   N-Carbamoyl-L-aspartate <=> (S)-Dihydroorotate + H2O + H+  (cytosol)
   Genes: ABAYE_RS01175

5. Dihydoorotic acid dehydrogenase (quinone8)
   (S)-Dihydroorotate + Ubiquinone-8 => Orotate + Ubiquinol-8  (cytosol)
   Genes: ABAYE_RS06810

6. Orotate phosphoribosyltransferase, EC 2.4.2.10
   Orotidine 5'-phosphate + Diphosphate <=> Orotate + 5-Phospho-alpha-D-ribose 1-diphosphate  (cytosol)
   Genes: ABAYE_RS01255

7. Dihydroorotic acid (menaquinone-8)
   (S)-Dihydroorotate + Menaquinone 8 => Menaquinol 8 + Orotate  (cytosol)
   Genes: ABAYE_RS06810

8. Orotidine-5'-phosphate decarboxylase, EC 4.1.1.23
   H+ + Orotidine 5'-phosphate => CO2 + UMP  (cytosol)
   Genes: ABAYE_RS10515